MNXR103949: Arachidonate 12-Lipoxygenase

Reaction: 2 5-oxo-12(S)-hydroxy-eicosa-6E,8Z,10E,14Z-tetraenoate (MNXM162741) = O2 (MNXM735438) + 2 5-oxo-(6E,8Z,11Z,14Z)-eicosatetraenoate (MNXM741577)
Mass and charge balanced.

The same reaction in each source database:
- BiGG RE3526C (Arachidonate 12-Lipoxygenase): 2 5-oxo-12(S)-hydroxy-eicosa-6E,8Z,10E,14Z-tetraenoate = O2 O2 + 2 5-oxo-(6E,8Z,11Z,14Z)-eicosatetraenoic acid
- BiGG RE3526M (Arachidonate 12-Lipoxygenase): 2 5-oxo-12(S)-hydroxy-eicosa-6E,8Z,10E,14Z-tetraenoate = O2 O2 + 2 5-oxo-(6E,8Z,11Z,14Z)-eicosatetraenoic acid
- BiGG RE3526X (RE3526): 2 5-oxo-12(S)-hydroxy-eicosa-6E,8Z,10E,14Z-tetraenoate = O2 O2 + 2 5-oxo-(6E,8Z,11Z,14Z)-eicosatetraenoic acid
- VMH RE3526C: O2 + 2 5-oxo-(6E,8Z,11Z,14Z)-eicosatetraenoic acid => 2 5-oxo-12(S)-hydroxy-eicosa-6E,8Z,10E,14Z-tetraenoate
- VMH RE3526M: O2 + 2 5-oxo-(6E,8Z,11Z,14Z)-eicosatetraenoic acid => 2 5-oxo-12(S)-hydroxy-eicosa-6E,8Z,10E,14Z-tetraenoate
- VMH RE3526X: O2 + 2 5-oxo-(6E,8Z,11Z,14Z)-eicosatetraenoic acid => 2 5-oxo-12(S)-hydroxy-eicosa-6E,8Z,10E,14Z-tetraenoate
